Kinetic measurements of one enzymatic reaction
Pseudomonas stutzeri: phosphonate dehydrogenase (EC 1.20.1.1), ptxD (O69054). Source: Relaxing the nicotinamide cofactor specificity of phosphite dehydrogenase by rational design (PMID 14529270).
  - forward direction; rate law Sequential ordered Bi Bi; recombinant; pH 7.25, 25 °C; kcat/Km(NADP+) 561.7 M^-1 s^-1, Km(NADP+) 0.00251 ± 0.00041 M, Km(Phosphonate) 0.00188 ± 0.000325 M, kcat 1.41 ± 0.008333 s^-1
  - forward direction

Reaction: H2O + NADP+ + Phosphonate <-> Phosphate + H+ + NADPH (SABIO-RK)
MetaNetX Reaction: MNXR133151